Relations of Homo sapiens SLC25A15 in Comparative Toxicogenomics Database, through Pathway Commons

SLC25A15 is affected by 17beta-estradiol [PMID 23019147, 31614463]; 2-methylcholine [PMID 21179406]; Copper [PMID 20971185]; Lactic Acid [PMID 30851411]; N(alpha)-methyl-L-tryptophan [PMID 31054353]; acrylamide [PMID 32763439]; afimoxifene [PMID 21233418]; aflatoxin B1 [PMID 27153756]; cadmium atom [PMID 24376830]; carbamazepine [PMID 17112801]; cisplatin [PMID 27392435]; cobalt dichloride [PMID 19320972, 22202117, 24386269]; copper(II) sulfate [PMID 19549813]; coumestrol [PMID 19167446]; cyclosporin A [PMID 20106945, 27989131]; dioxygen [PMID 26516004]; estrogen [PMID 21233418]; ethyl methanesulfonate [PMID 23649840]; isotretinoin [PMID 20436886]; methyl methanesulfonate [PMID 23649840]; nickel atom [PMID 25583101]; paracetamol [PMID 25704631]; sodium arsenite [PMID 28595984, 34032870]; tunicamycin [PMID 22378314]; urethane [PMID 28818685].
SLC25A15 is affected by valproic acid [PMID 29154799]; zinc dichloride [PMID 22202117].